Possible Homo sapiens genes, matched automatically to the figure's text: RPSA, LRP1, PTPRA, MVP, WNT1, WNT2, WNT2B, WNT3, WNT3A, WNT4, WNT6, WNT7A, WNT7B, WNT8A, WNT8B, WNT9A, WNT9B, WNT10A, WNT10B, WNT11, WNT16, WNT5A, WNT5B, GSK3A, GSK3B, CTNNB1, HNF4A, AXIN1, AXIN2, CSNK1A1, FZD1, FZD10, FZD2, FZD3, FZD4, FZD5, FZD6, FZD7, FZD8, FZD9, APC, PROC

Caption: A graphic depicting the steps of Wnt/β-catenin pathway activation, and how CHIR99021 affects this pathway. Specifically, CHIR inhibits GSK-3β, which allows β-catenin to translocate to the nucleus and activate the expression of genes important for stem cell differentiation through the TCF/LEF transcription factors. This figure was created using BioRender
Paper: Optimization of Small-Molecule Wnt Pathway Activation with CHIR99021 for Human Induced Pluripotent Stem Cell Differentiation to Cardiomyocytes. Bhavya Tikaria, et al. Natl High Sch J Sci. 2026;2026(NA). PMC13231619, F1
Pathway figure: Graphic depicting the steps of Wnt/Beta-catenin pathway activation, and how CHIR99021 affects this pathway
